NFE2/Nrf2 repression leads to Inhibition, Intestinal FXR
Key event relationship 3794, AOP-Wiki
Upstream event: NFE2/Nrf2 repression
Downstream event: Inhibition, Intestinal FXR

Part of:
- NFE2/Nrf2 repression to steatosis (AOP 232)